MNXR193806: 12beta-hydroxysteroid dehydrogenase

Reaction: 12-Epideoxycholic acid (MNXM1374) + NADP(+) (MNXM5) = 12-dehydrodeoxycholate (MNXM14652) + 2 H(+) (MNXM1) + NADPH (MNXM738702)
Mass and charge balanced.
Compounds:
- 12-Epideoxycholic acid (MNXM1374; chebi:81242), C24H40O4, charge 0, SMILES C[C@H](CCC(=O)O)[C@H]1CC[C@H]2[C@@H]3CC[C@@H]4C[C@H](O)CC[C@]4(C)[C@H]3C[C@@H](O)[C@]12C
- NADP(+) (MNXM5; chebi:58349), C21H25N7O17P3, charge -3, SMILES NC(=O)C1=CC=C[N+]([C@@H]2O[C@H](COP(=O)([O-])OP(=O)([O-])OC[C@H]3O[C@@H](N4C=NC5=C4N=CN=C5N)[C@H](OP(=O)([O-])[O-])[C@@H]3O)[C@@H](O)[C@H]2O)=C1
- 12-dehydrodeoxycholate (MNXM14652; chebi:233653), C24H37O4, charge -1, SMILES C[C@H](CCC(=O)[O-])[C@H]1CC[C@H]2[C@@H]3CC[C@@H]4C[C@H](O)CC[C@]4(C)[C@H]3CC(=O)[C@]12C
- H(+) (MNXM1; mnx:PROTON), H, charge 1, SMILES [H+]
- NADPH (MNXM738702; chebi:57783), C21H26N7O17P3, charge -4, SMILES NC(=O)C1=CN([C@@H]2O[C@H](COP(=O)([O-])OP(=O)([O-])OC[C@H]3O[C@@H](N4C=NC5=C4N=CN=C5N)[C@H](OP(=O)([O-])[O-])[C@@H]3O)[C@@H](O)[C@H]2O)C=CC1
EC numbers: 1.1.1.238 (12beta-hydroxysteroid dehydrogenase)

The same reaction in each source database:
- MetaCyc RXN-22304: 12-epideoxycholate + NADP+ <= 12-dehydrodeoxycholate + NADPH + H+
